MNXR164981: reaction in the MetaNetX namespace

Reaction: a [histone H3]-L-lysine-36 (MNXM1089742) + formaldehyde (MNXM1364673) + CO2 (MNXM13) + succinate (MNXM25) = a [histone H3] N6-methyl-L-lysine-36 (MNXM1089743) + 2-oxoglutarate (MNXM1368744) + O2 (MNXM735438)
Mass and charge balanced.
Compounds:
- a [histone H3]-L-lysine-36 (MNXM1089742; metacycM:Histone-H3-K36), C6H13N2O*2, charge 1, SMILES [*]N[C@@H](CCCC[NH3+])C([*])=O
- formaldehyde (MNXM1364673; chebi:16842), CH2O, charge 0, SMILES [H]C([H])=O
- CO2 (MNXM13; chebi:16526), CO2, charge 0, SMILES O=C=O
- succinate (MNXM25; chebi:30031), C4H4O4, charge -2, SMILES O=C([O-])CCC(=O)[O-]
- a [histone H3] N6-methyl-L-lysine-36 (MNXM1089743; metacycM:Histone-H3-K36m1), C7H15N2O*2, charge 1, SMILES [*]N[C@@H](CCCC[NH2+]C)C([*])=O
- 2-oxoglutarate (MNXM1368744; chebi:16810), C5H4O5, charge -2, SMILES O=C([O-])CCC(=O)C(=O)[O-]
- O2 (MNXM735438; chebi:15379), O2, charge 0, SMILES O=O

The same reaction in each source database:
- MetaCyc RXN-20637: a [histone H3] N6-methyl-L-lysine-36 + 2-oxoglutarate + dioxygen => a [histone H3]-L-lysine-36 + formaldehyde + succinate + CO2
